Template3MS Predicted Metabolism Pathway (PW176300)

Organism: Homo sapiens
Category: Metabolic

Summary
Metabolites of Template3MS are predicted with biotransformer.

Proteins
Cytochrome P450 3A4 (CYP3A4, P08684)

Compounds and other labels in the diagram
Liver; Pentazocine; Sildenafil

References
PMID 35536252